tRNA containing thymine (cpd12321) in ModelSEED biochemistry

formula C20H28N2O21P3R2, charge -3, mass 727.0

Formed in:
- S-Adenosyl-L-methionine + tRNA <=> S-Adenosyl-homocysteine + tRNA containing thymine (rxn05861, EC 2.1.1.35)
- S-Adenosyl-L-methionine + tRNA uridine <=> S-Adenosyl-homocysteine + tRNA containing thymine (rxn11547, EC 2.1.1.35)